Reaction: NADH + H+ + (S)-2-Acetolactate <-> NAD+ + (R)-2,3-Dihydroxy-3-methylbutanoate (SABIO-RK)

Ignisphaera aggregans: ketol-acid reductoisomerase [NAD(P)+] (EC 1.1.1.383), ilvC (E0SRA9). Source: Artificial domain duplication replicates evolutionary history of ketol-acid reductoisomerases (PMID 26644020).
  - NADH + (S)-2-Acetolactate + H+ => (R)-2,3-Dihydroxy-3-methylbutanoate + NAD+; recombinant; pH 7, 25 °C; concentration((S)-2-Acetolactate) 0.0025 M, kcat 2.6 s^-1
  - NADH + (S)-2-Acetolactate + H+ => (R)-2,3-Dihydroxy-3-methylbutanoate + NAD+
  - NADH + H+ + (S)-2-Acetolactate => NAD+ + (R)-2,3-Dihydroxy-3-methylbutanoate